# MYO5B mutation
KEGG variant 4645v1, Homo sapiens
Type: Loss of function
Gene: MYO5B  unconventional myosin-Vb

[Variations]
  mutations; OmimVar: 606540

[Networks]
  Cytoskeleton in neurons (nt06541)

[Diseases]
  Progressive familial intrahepatic cholestasis (H00624)
  Congenital diarrhea (H01174)

[References]
  Muller T et al. MYO5B mutations cause microvillus inclusion disease and disrupt epithelial cell polarity. Nat Genet 40:1163-5 (2008) doi:10.1038/ng.225
